Organism: Homo sapiens

Regulation collected from pathway and interaction resources:
- MAP2K4 (Dual specificity mitogen-activated protein kinase kinase 4) activates [this gene product] [ACSN, Cui2007, ELM, HINT, HPRD, HPRD-phos, InnateDB, IntAct, KEGG-MEDICUS, Lit-BM-17, NCI-PID, PhosphoNetworks, PhosphoPoint, PhosphoSite, REACH, Reactome, SIGNOR, SignaLink3, Sparser, Wang, dbPTM, iPTMnet, phosphoELM; PMID 11274345, 12624093, 12738796, 18855897, 21614932, 12788955, 23047924, 26370088, 14699111, 35271311, 9841871, 11062067, 21900206, 15755722, 16153436, 17192257, 10385525, 10499589, 10748139, 10791986, 11099046, 11389443, 11489946, 11847100, 12133933, 12354380, 14523011, 15911620, 15998799, 16076903, 17143273, 17761173, 22730327, 7600581, 7600582, 7992057, 9305638, 9448004, 9733714, 9860979, 11242034, 18988627, 23331499, 18083107, 19369195, 19534553]
- MAP2K7 (Dual specificity mitogen-activated protein kinase kinase 7) activates [this gene product] [ACSN, BEL-Large-Corpus, Cui2007, HPRD, HPRD-phos, KEGG-MEDICUS, Kinexus, NCI-PID, PhosphoNetworks, PhosphoPoint, PhosphoSite, REACH, Reactome, SIGNOR, SignaLink3, Wang, dbPTM, iPTMnet, phosphoELM; PMID 11274345, 12624093, 12738796, 18855897, 21614932, 11062067, 15755722, 16153436, 17192257, 11389443, 11489946, 11847100, 14523011, 16076903, 19822663, 9362518, 9890973, 11242024, 23331499, 19369195]
- DUSP16 (Dual specificity protein phosphatase 16) inhibits [this gene product] [DEPOD, HINT, HPRD, HuRI, InnateDB, IntAct, Wang; PMID 11564882, 11359773, 14699111, 27880917, 32707033, 33961781, 32296183]
- MAPK8IP3 (C-Jun-amino-terminal kinase-interacting protein 3) activates [this gene product] [HINT, HPRD, SIGNOR, SignaLink3, Wang; PMID 10523642, 10629060, 11024282, 12189133, 15767678, 23331499]
- DUSP10 (Dual specificity protein phosphatase 10) inhibits [this gene product] [Cui2007, DEPOD, HINT, HuRI, InnateDB, IntAct, Wang; PMID 10597297, 11359773, 16288922, 27880917, 32296183]
- MAPK8 (Mitogen-activated protein kinase 8) activates [this gene product] [Cui2007, HINT, IntAct, SIGNOR, Wang; PMID 25284480, 33961781, 35271311, 17525747]
- DUSP4 (Dual specificity protein phosphatase 4) inhibits [this gene product] [Cui2007, DEPOD, HPRD, HuRI, IntAct, SIGNOR, Wang; PMID 8626452, 25241761, 32296183]
- MAPK8IP1 (C-Jun-amino-terminal kinase-interacting protein 1) inhibits [this gene product] [HINT, HPRD, InnateDB, SIGNOR, Wang; PMID 10490659, 15998799, 33961781]
- MAPK8IP2 (C-Jun-amino-terminal kinase-interacting protein 2) activates [this gene product] [HPRD, SIGNOR, SignaLink3, Wang; PMID 10490659, 15767678, 23331499]
- MAPKAPK5 (MAP kinase-activated protein kinase 5) acts on [this gene product] [ACSN, HPRD, PhosphoPoint; PMID 10978313, 11274345, 9628874]
- RET (Proto-oncogene tyrosine-protein kinase receptor Ret) acts on [this gene product] [HPRD, PhosphoPoint, PhosphoSite, iPTMnet, phosphoELM; PMID 11062067, 15755722, 16153436]
- DUSP1 (Dual specificity protein phosphatase 1) inhibits [this gene product] [DEPOD, InnateDB, SIGNOR, Wang; PMID 8626452, 11359773]
- DUSP8 (Dual specificity protein phosphatase 8) inhibits [this gene product] [HINT, Wang; PMID 27880917, 32707033]
- MAPKAPK2 (MAP kinase-activated protein kinase 2) acts on [this gene product] [ACSN; PMID 10978313, 11274345]
- PRKCZ (Protein kinase C zeta type) activates [this gene product] [NCI-PID, Wang; PMID 17646398, 18667433]
- RAC1 (Ras-related C3 botulinum toxin substrate 1) activates [this gene product] [KEGG-MEDICUS, NCI-PID, SIGNOR, Wang; PMID 18423204, 18426980]
- TRAF2 (TNF receptor-associated factor 2) activates [this gene product] [HPRD, SPIKE, Wang; PMID 10490605, 16713569]
- CDC42 (Cell division control protein 42 homolog) activates [this gene product] [NCI-PID, Wang; PMID 18426980]
- CSNK2A1 (Casein kinase II subunit alpha) activates (majority of sources) or inhibits [this gene product] [Cui2007, HPRD, Kinexus, PhosphoSite, SIGNOR, Wang, iPTMnet, phosphoELM; PMID 11062067]
- DUSP14 (Dual specificity protein phosphatase 14) inhibits [this gene product] [DEPOD, Wang; PMID 11123293]
- DUSP19 (Dual specificity protein phosphatase 19) acts on [this gene product] [DEPOD, HPRD; PMID 11959861]
- DUSP3 (Dual specificity protein phosphatase 3) inhibits [this gene product] [Cui2007, DEPOD, Wang; PMID 11971192]
- DUSP9 (Dual specificity protein phosphatase 9) inhibits [this gene product] [DEPOD, Wang; PMID 18296638]
- EEF2K (Eukaryotic elongation factor 2 kinase) acts on [this gene product] [HPRD, PhosphoPoint; PMID 12171600]
- IL1R1 (Interleukin-1 receptor type 1) activates [this gene product] [SIGNOR; PMID 9625767]
- MAP2K6 (Dual specificity mitogen-activated protein kinase kinase 6) activates [this gene product] [KEGG-MEDICUS, SIGNOR; PMID 8974401]
- MAP3K4 (Mitogen-activated protein kinase kinase kinase 4) acts on [this gene product] [Kinexus; PMID 11062067]
- MAP3K5 (Mitogen-activated protein kinase kinase kinase 5) activates [this gene product] [ACSN, KEGG-MEDICUS; PMID 16648474]
- PRKCB (Protein kinase C beta type) acts on [this gene product] [Kinexus, phosphoELM; PMID 16061178]
- PRKD1 (Serine/threonine-protein kinase D1) acts on [this gene product] [HPRD, PhosphoPoint; PMID 11948398]
- RALA (Ras-related protein Ral-A) activates [this gene product] [NCI-PID, Wang; PMID 15538382]
- RALB (Ras-related protein Ral-B) activates [this gene product] [NCI-PID, Wang; PMID 15538382]
- Signalling regulators without a cited paper, each activates [this gene product]: APP, BDNF, CD40, CD40LG, GPC3, IL18, IL18R1, IL18RAP, IL2, IL2RA, IL2RB, IL2RG, JAK1, JAK3, LCK, MAGED1, NGF, NGFR, PGR, PRKCQ, RAC2, RAC3, RAP1A, RAP1B, RHOA, ROR2, SHC1, SHC2, SHC3, SORT1, TRAF6, ZNF274 [Wang]; DAXX+MAP3K5, MAP2K2, MAP2K3 [KEGG-MEDICUS]; MAP2K1 [Cui2007, KEGG-MEDICUS, Wang]; MAPK14, PPARA [Cui2007, Wang]
- Signalling regulators without a cited paper, each inhibits [this gene product]: DUSP2, DUSP5, DUSP6, DUSP7, HSPA1A, HSPA1B, HSPA1L, HSPA2, HSPA6, HSPA8, MECOM, PTPN5, PTPN7, PTPRR, TRAF3 [Wang]
- hsa-miR-17-5p targets the mRNA of [this gene product] [miRTarBase; PMID 18700987, 23029228]
- hsa-miR-106a targets the mRNA of [this gene product] [miRTarBase; PMID 23029228]
- hsa-miR-141-3p targets the mRNA of [this gene product] [miRTarBase; PMID 20053927]
- hsa-miR-20b-5p targets the mRNA of [this gene product] [miRTarBase; PMID 23029228]
- Small molecules without a cited paper, each acts on [this gene product]: 10113978, 123631, 216239, 5330286 [CancerDrugsDB]
- BANCR acts on [this gene product] [ncRDeathDB; PMID 25661343]
- Phosphorylation at Ser129 by PRKCB [KEA; PMID 16061178]
- Phosphorylation at Thr183 by MAP2K4 [NCI-PID, PhosphoNetworks, Reactome, SIGNOR; PMID 10385525, 10499589, 10748139, 10791986, 11099046, 11389443, 11489946, 11847100, 12133933, 12354380, 14523011, 16076903, 17143273, 17761173, 7600581, 7600582, 7992057, 9305638, 9448004, 9733714, 9860979]; MAP2K7 [BEL-Large-Corpus, HPRD, KEA, NCI-PID, PhosphoNetworks, PhosphoSite, Reactome, SIGNOR, dbPTM, phosphoELM; PMID 11062067, 15755722, 17192257, 11389443, 11489946, 11847100, 14523011, 16076903, 19822663, 9362518, 9890973, 19369195]; MAP3K4 [KEA; PMID 11062067]
- Phosphorylation at Tyr185 by MAP2K4 [HPRD, KEA, NCI-PID, PhosphoNetworks, PhosphoSite, REACH, Reactome, SIGNOR, Sparser, dbPTM, phosphoELM; PMID 11062067, 15755722, 16153436, 17192257, 10385525, 10499589, 10748139, 10791986, 11099046, 11389443, 11489946, 11847100, 12133933, 12354380, 14523011, 15911620, 15998799, 16076903, 17143273, 22730327, 7600581, 7600582, 7992057, 9305638, 9448004, 9733714, 9860979, 18083107, 19369195, 19534553]; MAP2K7 [HPRD, KEA, NCI-PID, PhosphoNetworks, PhosphoSite, Reactome, SIGNOR, phosphoELM; PMID 11062067, 15755722, 16153436, 11389443, 11489946, 11847100, 14523011, 16076903, 19822663, 9362518]; RET [HPRD, KEA, PhosphoSite, phosphoELM; PMID 11062067, 15755722, 16153436]; MAP3K4 [KEA; PMID 11062067]
- Phosphorylation at Thr404 by MAP2K7 [HPRD, KEA, PhosphoSite, REACH, SIGNOR, phosphoELM; PMID 11062067]; CSNK2A1 [HPRD, KEA, PhosphoSite, SIGNOR, phosphoELM; PMID 11062067]
- Phosphorylation at Ser407 by MAP2K7 [HPRD, KEA, PhosphoSite, REACH, SIGNOR, phosphoELM; PMID 11062067]; CSNK2A1 [HPRD, KEA, PhosphoSite, SIGNOR, phosphoELM; PMID 11062067]
- Binding partners, no direction known: ARRB1 [HuRI, InnateDB, IntAct; PMID 25416956, 21988832, 31515488, 32296183]; ARRB2 [HuRI, InnateDB, IntAct, SPIKE; PMID 25416956, 19060904, 31515488, 32296183]; BNIP5 [HINT, HuRI, IntAct; PMID 33961781, 32296183]; EFHC2 [HuRI, IntAct; PMID 25416956, 31515488, 32296183]; EGFR [HINT, Lit-BM-17; PMID 24658140, 25402006]; GRB2 [BioGRID, HINT; PMID 7642542, 9019171]; LNX1 [HuRI, IntAct; PMID 25416956, 29892012, 32296183]; MACF1 [SPIKE; PMID 20936779]; MACF1 [SPIKE; PMID 20936779]; MAP3K1 [HINT, Lit-BM-17; PMID 12228228, 14581471]; MEOX1 [HuRI, IntAct; PMID 25416956, 31515488, 32296183]; RASL10B [HINT, HuRI, IntAct; PMID 33961781, 32296183]; SHMT1 [HuRI, IntAct; PMID 25416956, 31515488, 32296183]; SMCO3 [HuRI, IntAct; PMID 25416956, 32296183]

Intercellular roles and location: intracellular, receptor
NetPath pathways: Advanced glycation end-products (AGE/RAGE); B cell receptor (BCR); Brain-derived neurotrophic factor (BDNF); Corticotropin-releasing hormone (CRH); Epidermal growth factor receptor (EGFR); Fibroblast growth factor-1 (FGF1); Gastrin; Interleukin-1 (IL-1); Interleukin-2 (IL-2); Interleukin-3 (IL-3); Interleukin-5 (IL-5); Oncostatin-M (OSM); Prolactin; Receptor activator of nuclear factor kappa-B ligand (RANKL); T Cell Receptor (TCR); TNF-related weak inducer of apoptosis (TWEAK); Thymic stromal lymphopoietin (TSLP); Tumor necrosis factor (TNF) alpha
SignaLink pathways: Receptor tyrosine kinase

Target: MAPK9
Identifier: P45984
Protein name: Mitogen-activated protein kinase 9